Relations of Homo sapiens CLIC2 in Comparative Toxicogenomics Database, through Pathway Commons
Pathway Commons computed the links between genes from records about chemicals. Many just mean that two genes share a chemical or a treatment in the cited papers.

CLIC2 is affected by (-)-demecolcine [PMID 23649840]; 17beta-estradiol [PMID 17404688]; 2,2',4,4'-Tetrabromodiphenyl ether [PMID 31675489]; 2,2',5,5'-tetrachlorobiphenyl [PMID 36804509]; 2,4-dibromophenyl 2,4,6-tribromophenyl ether [PMID 31675489]; 2-palmitoylglycerol [PMID 37199045]; 3,3',5,5'-tetrabromobisphenol A [PMID 31675489]; Arsenic Trioxide [PMID 26705709, 27829220]; CGP 52608 [PMID 28238834]; Vincristine [PMID 23649840]; aflatoxin B1 [PMID 20106945]; benzo[a]pyrene [PMID 27901495]; bisphenol A [PMID 27685785, 31675489]; cyclosporin A [PMID 20106945]; decabromodiphenyl ether [PMID 31675489]; ethyl methanesulfonate [PMID 23649840]; formaldehyde [PMID 23649840]; methyl methanesulfonate [PMID 23649840]; progesterone [PMID 17404688]; silicon dioxide [PMID 25351596]; sodium arsenite [PMID 29301061, 32844245].
CLIC2 is in a complex with RORA.